Automatic matches of the figure's words to Homo sapiens gene names (unchecked): POLK, AKR1B10, AKR1C3, PDP1, CYP3A4, ADH1A, MAOB

Caption: Prenols and prenoic acids metabolism in mammals. The figure illustrates the mevalonate (MVA) pathway and the synthesis of polyprenyl diphosphates (both shown in brown arrows), together with the metabolic routes involved in prenoic acid biosynthesis (green), prenol/isoprenoid aldehyde salvage (purple), and prenylated protein degradation (blue). Enzymes and enzymatic processes are represented in boxes, whereas metabolites are shown in regular font. Line-ending arrows indicate regulatory steps within the pathway, and red arrows denote enzymatic inhibition by drugs or metabolites. The symbol “?” represents steps catalyzed by unknown enzymes. Yellow numbers and their corresponding legends (below) indicate biological processes in which specific enzymes participate, although they are not directly related to prenol or prenoic acid metabolism. Dashed arrows indicate multiple enzymatic steps, whereas solid arrows represent single enzymatic reactions. ADH1A, alcohol dehydrogenase 1A; AKR1B10, aldo-keto reductase family 1 member B10; AKR1C3, aldo-keto reductase family 1 member C3; CYP3A4, cytochrome P450 3A4; FPP, farnesyl diphosphate; FPPS, farnesyl diphosphate synthase; GGPP, geranylgeranyl diphosphate; GGPPS, geranylgeranyl diphosphate synthase; GPP, geranyl diphosphate; MAO-B, monoamine oxidase B; PDP1/PPAPDC2, pyrophosphatase/phosphatase domain-containing protein 2; PolK, polyprenol kinase; PolPK, polyprenyl phosphate kinase
Paper: Prenols and prenoic acids in metabolism, disease, and aging. Ignasi Bofill Verdaguer, et al. J Lipid Res. 2026 Mar;67(3). PMC13022625, F4
Pathway figure: Prenols and prenoic acids metabolism in mammals
